Reactions and enzymes of one metabolic pathway
- trehalose 2-sulfotransferase (EC 2.8.2.37); [heparan sulfate]-glucosamine N-sulfotransferase (EC 2.8.2.8) [Homo sapiens NDST1, NDST2, NDST3, NDST4; Mus musculus Ndst1, Ndst2, Ndst3, Ndst4]: 3'-phosphoadenylyl sulfate + alpha,alpha-trehalose = adenosine 3',5'-bisphosphate + 2-O-sulfo-alpha,alpha-trehalose
   note: natural substrates
   ids: MetaCyc RXN-15426; SABIO-RK 13124; BRENDA BR50889
- no enzyme assigned; long-chain fatty acid adenylyltransferase FadD28 (EC 6.2.1.49); long-chain fatty acid adenylase/transferase FadD23 (EC 6.2.1.57): ATP + a long-chain fatty acid = diphosphate + a long-chain acyl-adenylate ester
   note: natural substrates
   ids: MetaCyc RXN-17320; BRENDA BR52065
- long-chain fatty acid adenylase/transferase FadD23 (EC 6.2.1.57); no enzyme assigned: (palmitoyl)adenylate + a holo-[(hydroxy)phthioceranic acid synthase] = AMP + a palmitoyl-[(hydroxy)phthioceranic acid synthase]
   note: natural substrates, protein
   ids: MetaCyc RXN-18540; BRENDA BR52759
- 2-O-sulfo trehalose long-chain-acyltransferase (EC 2.3.1.288): palmitoyl-CoA + 2-O-sulfo-alpha,alpha-trehalose = 2-O-sulfo-2'-palmitoyl-alpha,alpha-trehalose + CoA
   note: natural substrates
   ids: MetaCyc RXN-17318; SABIO-RK 15666; BRENDA BR52828
-  (EC 2.3.1); fatty-acid synthase system (EC 2.3.1.85) [Homo sapiens FASN; Mus musculus Fasn]; fatty-acyl-CoA synthase system (EC 2.3.1.86) [Saccharomyces cerevisiae S288C FAS1, FAS2]: palmitoyl-CoA + an [acyl-carrier protein] = CoA + palmitoyl-[acyl-carrier protein]
   note: natural substrates, generic, protein
   ids: MetaCyc RXN3O-9780; BRENDA BS456174
- oleoyl-[acyl-carrier-protein] hydrolase (EC 3.1.2.14) [Homo sapiens FASN, OLAH; Mus musculus Fasn, Olah; Saccharomyces cerevisiae S288C FAS1; Escherichia coli K-12 tesA; Arabidopsis thaliana FATA, FATA2]; dodecanoyl-[acyl-carrier-protein] hydrolase (EC 3.1.2.21); fatty-acid synthase system (EC 2.3.1.85) [Homo sapiens FASN; Mus musculus Fasn]: hexadecanoyl-[acyl-carrier protein] + H2O = [acyl-carrier protein] + hexadecanoate
   note: the last step (thioester-hydrolysing) of fatty-acid synthase (ec 2.3.1.85, see R05188, map00061); natural substrates, generic, protein
   ids: KEGG R01706; MetaCyc RXN-9549; BRENDA BS12701
- phthioceranic/hydroxyphthioceranic acid synthase (EC 2.3.1.287): palmitoyl-[(hydroxy)phthioceranate synthase] + (S)-methylmalonyl-CoA + NADPH + H+ = C37-hydroxyphthioceranyl-[(hydroxy)phthioceranate synthase] + coenzyme A + CO2 + NADP+ + H2O
   note: natural substrates, protein
   ids: MetaCyc RXN-17323
- 2'-acyl-2-O-sulfo-trehalose (hydroxy)phthioceranyltransferase (EC 2.3.1.283): C37-hydroxyphthioceranyl-[(hydroxy)phthioceranate synthase] + 2'-palmitoyl-2-O-sulfo-alpha,alpha-trehalose = SL1278 + holo-[(hydroxy)phthioceranate synthase]
   note: natural substrates, protein
   ids: MetaCyc RXN-17319
- 3'-(hydroxy)phthioceranyl-2'-palmitoyl(stearoyl)-2-O-sulfo-trehalose (hydroxy)phthioceranyltransferase (EC 2.3.1.284): SL1278 = sulfolipid-2 + 2'-palmitoyl-2-O-sulfo-alpha,alpha-trehalose
   note: natural substrates
   ids: MetaCyc RXN-17317
Gene names in square brackets are Swiss-Prot proteins with that EC number.

Pathway: mycobacterial sulfolipid biosynthesis (MetaCyc pathway; reactions matched in BKMS-react)